Crosstalk between cancer-associated fibroblasts and immune cells in the tumor microenvironment: new findings and future perspectives
Crosstalk between cancer-associated fibroblasts and immune cells in the tumor microenvironment: new findings and future perspectives. Xiaoqi Mao, et al. Mol Cancer. 2021;20:131. PMC8504100, F3

Major CAF-targeted immunotherapeutic strategies. There are three main approaches against cancer-associated fibroblasts (CAFs) and their associated molecules for immunotherapy: A Through the immunotherapies or transgenic technologies that targeting CAF markers such as fibroblast activation protein (FAP), alpha-smooth muscle actin (α-SMA) and platelet-derived growth factor receptors (PDGFR), CAFs can be directly depleted and consequently enhance immune response in the tumor microenvironment (TME); B CAF activation and function can be suppressed by inhibiting their crucial effector molecule or signaling pathways such as vitamin A, transforming growth factor-beta (TGF-β), interleukin-6 (IL-6) together with Janus kinase-signal transducer and activator of transcription 3 (JAK-STAT3) signaling pathway, C–C chemokine ligand 2 (CCL2)-C–C chemokine receptor (CCR2) signaling axis and C-X-C chemokine ligand 12 (CXCL12), thereby restricting the immune suppression induced by CAFs in the TME; C CAF-derived matrix proteins such as tenascin-C (TNC), hyaluronan (HA) and matrix metalloproteinases (MMPs) as well as related fibrosis-activated signaling pathways, like focal adhesion kinase (FAK) signaling pathways, are the ideal targets to effectively restrict extracellular matrix (ECM) remodeling

Possible Homo sapiens genes, matched automatically to the figure's text: CTLA4, IL6, STAT3, CCL2, CCR2, CXCR4, FAP
Possible Mus musculus genes, matched automatically to the figure's text: Ctla4, Il6, Stat3, Ccl2, Ccr2, Cxcr4, Fap, Caf
